Cyp4a10 (Cytochrome P450 4A10, O88833), Mus musculus
====================================================

Lipid metabolism enzyme curated in SwissLipids (SLP:000000399). Curated reactions: 2.

- dodecanoate + O2 + reduced-[NADPH--hemoprotein reductase] => 11-hydroxydodecanoate + H2O + oxidized-[NADPH--hemoprotein reductase] + H+ [RHEA:39752]
- dodecanoate + O2 + reduced [NADPH—hemoprotein reductase] => 12-hydroxydodecanate + H+ + H2O + oxidized [NADPH—hemoprotein reductase] [RHEA:38948]